GABRA1 (Homo sapiens): relations recorded in Comparative Toxicogenomics Database
Gene-to-gene relations here were derived automatically, often by joining two papers through a shared chemical. They need not mean that one gene acts on the other.

GABRA1 has its expression controlled by APP; PSEN1.
GABRA1 has its state changed by ABAT [PMID 1977069, 9316872, 10825391, 11137757, 11812690, 12939268 and 10 more]; AHR [PMID 20819908, 23528250]; AKR1C3 [PMID 25463305, 29038840]; ESR1 [PMID 1977069, 9316872, 10825391, 11137757, 11812690, 12939268 and 11 more]; GAD1 [PMID 1977069, 9316872, 9634146, 10825391, 11137757, 11812690 and 15 more]; SLC6A1 [PMID 1977069, 9316872, 10825391, 11137757, 11812690, 12939268 and 13 more]; SLC6A11 [PMID 1977069, 9316872, 10825391, 11137757, 11812690, 12939268 and 11 more]; SLC6A13 [PMID 1977069, 9316872, 10825391, 11137757, 11812690, 12939268 and 11 more]; SRD5A1 [PMID 12957225, 25463305, 29038840]; TRPV6 [PMID 9316872, 21146870].
GABRA1 is affected by (+)-beta-thujone [PMID 15588619]; 1,1,1-trichloroethane [PMID 10825391]; 1-(2-methoxyphenyl)piperazine [PMID 26344803]; 1-(3-(trifluoromethyl)phenyl)piperazine [PMID 26344803]; 1-(3-chlorophenyl)piperazine [PMID 21729720, 23266428, 26344803]; 1-benzylpiperazine [PMID 26344803]; 2,2',4,4',5,5'-hexachlorobiphenyl [PMID 20819908]; 2,2',4,4'-tetrachlorobiphenyl [PMID 20861069]; 2,2',5,5'-tetrachlorobiphenyl; 3,3',5,5'-tetrabromobisphenol A [PMID 22547355]; 3,4-Methylenedioxyamphetamine [PMID 21729720, 23266428]; 3,4-methylenedioxymethamphetamine [PMID 23266428]; 3alpha-hydroxy-5beta-pregnan-20-one [PMID 29038840]; 4-ethyl-4-methylpiperidine-2,6-dione [PMID 19244096]; Aflatoxin B2 alpha [PMID 30157460]; Arsenic [PMID 25304211]; Arsenic Trioxide [PMID 20458559]; CGP 52608 [PMID 28238834]; Camphor [PMID 15588619]; Delta(9)-tetrahydrocannabinol [PMID 27567873]; Manganese [PMID 32659473]; Methylone [PMID 21729720]; aflatoxin B1 [PMID 27153756]; alpha-hexachlorocyclohexane [PMID 9316872]; amphetamine [PMID 21729720].
GABRA1 is affected by benzo[a]pyrene [PMID 27901495, 30157460]; benzo[e]pyrene [PMID 30157460]; bicuculline [PMID 29038840]; bisphenol A [PMID 31601247]; bromoform; butan-1-ol [PMID 11137757]; cannabidiol [PMID 27567873]; carisoprodol; carvone [PMID 15588619]; cocaine [PMID 23266428]; delta-hexachlorocyclohexane [PMID 9316872, 11156579]; dexamethasone [PMID 9316872]; diazepam [PMID 15864560, 26344803, 29038840]; dieldrin [PMID 14637376]; enflurane [PMID 10825391]; etomidate [PMID 10049148]; felbamate [PMID 17056029]; fipronil [PMID 29038840]; flame retardant [PMID 22547355]; flunitrazepam; gamma-aminobutyric acid [PMID 1977069, 9316872, 10825391, 12939268, 14637376, 18275132 and 8 more]; hexachlorocyclohexane [PMID 9316872, 11156579, 14637376]; lanthanum atom [PMID 9316872]; lead(0) [PMID 19921347, 28903495]; menthone [PMID 15588619].
GABRA1 is affected by methamphetamine [PMID 21729720]; methapyrilene [PMID 30157460]; muscimol; pentetrazol [PMID 14637376]; pentobarbital [PMID 9316872, 10049148]; picrotoxin [PMID 9316872, 14637376]; picrotoxinin [PMID 29038840]; polychlorobiphenyl; propofol [PMID 9316872, 10049148, 22029276, 29038840]; tert-Butylbicyclophosphorothionate [PMID 14637376]; thimerosal [PMID 27188386]; toluene [PMID 10825391]; trichloroethene [PMID 10825391]; trichostatin A [PMID 24935251]; urethane [PMID 11812690]; valproic acid [PMID 24935251, 29154799]; zolpidem.
GABRA1 is in a complex with GABRB1; GABRB2 [PMID 11992121, 14681455, 18790874, 27493204]; GABRB3 [PMID 14681455, 18563923, 18790874]; GABRE; GABRG2 [PMID 11992121, 14681455, 18563923, 18790874, 27493204]; RORA.